VPS4B (vacuolar protein sorting 4 homolog B (S. cerevisiae))
Signalling relations curated in SPIKE. Organism: Homo sapiens.

Upstream: ATM regulates (effect not stated) VPS4B by phosphorylation [Matsuoka 2007, PMID 17525332]